Type: synthetic organic

Targets:
- GPR87 [GPR87] (antagonist; human; PMID 17905198)
- P2RY10 [P2RY10] (antagonist; human; PMID 18466763)
- LPA1 receptor [LPAR1] (antagonist, selective; pKi 5.2-5.2; human; PMID 18781939, 11562440)
- LPA3 receptor [LPAR3] (agonist; pIC50 7.0; human; PMID 11562440)
- LPA3 receptor [LPAR3] (antagonist, selective; pKi 5.5-7.0; human; PMID 14500756, 11562440)

Ligand: dioctanoylglycerol pyrophosphate